Candidate Homo sapiens genes, from OCR of the figure and alias matching: FGFR3, NFKB1, IL1A, IL1B, TNF, IL6

Caption: The effect of multiple TCT on CAP. Acupuncture and taVNS stimulating in ear branch can activate CAP and the reduce inflammatory cytokines; Auricular acupuncture and electroacupuncture “Zusanli” (ST36) increased the activity of local acetylcholine transferase, promoted the transcription and synthesis of ACh, inhibiting the expression of NF-κB in lung tissue and stimulating the CAP in the lung; Moreover, electroacupuncture ST36 activated the vagus nerve pathway connected to the spleen and reduced the production of TNF in the spleen; Electroacupuncture “Hegu” (LI4) activates muscarinic acetylcholine receptor signals in the brain, and then activates the efferent vagus nerve and splenic nerve to activate CAP; Electroacupuncture at “Baihui" (GV20) and “Shenting” (GV24) increase the expression of α7nAChR in hippocampal neurons; The chinese medcine Jiao-Tai-Wan reduced the activity of acetylcholinesterase (AChE) and increase the content of ACh. The ultimate effect of TCT is to activate CAP to reduce the production of inflammatory factors in effector organs to inhibit inflammation.
Paper: The potential for traditional Chinese therapy in treating sleep disorders caused by COVID-19 through the cholinergic anti-inflammatory pathway. Xiaoxia Xie, et al. Front Pharmacol. 2022;13:1009527. PMC9589290, F2
Pathway figure: Potential for traditional Chinese therapy in treating sleep disorders caused by COVID-19 through the cholinergic anti-inflammatory pathway
